CDK9
Type: protein
Organism: Homo sapiens
Identifier: P50750
Protein name: Cyclin-dependent kinase 9

Targets:
- CDK9 is a component of P-TEFb (complex). PMID 34955012
- CDK9 up-regulates the activity of ACTL6A by phosphorylation. PMID 21699904
- CDK9 up-regulates the activity of AR by phosphorylation at Ser83. PMID 28062857
- CDK9 up-regulates the activity of EP300 by phosphorylation. PMID 35745840
- CDK9 up-regulates the activity of NCOA2 by phosphorylation at Ser487, Ser469, Ser493, Ser499. PMID 29170386
- CDK9 up-regulates POLR2A by phosphorylation at Ser1924, Ser1735, Ser1910, Ser1948, Ser1875, Ser1784, Ser1941, Ser1616, Ser1861, Ser1889, Ser1665, Ser1896, Ser1931, Ser1714, Ser1763, Ser1644, Ser1882, Ser1672, Ser1868, Ser1623, Ser1693, Ser1917, Ser1721, Ser1651. PMID 24385927
- CDK9 up-regulates the activity of POLR2A by phosphorylation at Ser1878. PMID 24385927
- CDK9 up-regulates SUPT5H by phosphorylation at Thr784, Thr799, Thr806, Thr775, Thr791, Thr814, Thr768. PMID 16427012
- CDK9 up-regulates TP53 by phosphorylation at Ser392. PMID 23603988
- CDK9 up-regulates the activity of TP53 by phosphorylation at Ser315. PMID 24173284
- CDK9 stabilizes TP53 by phosphorylation at Ser392. PMID 23603988
- CDK9 up-regulates the activity of UBE2A by phosphorylation at Ser120. PMID 22722497
- CDK9 up-regulates the activity of XRN2 by phosphorylation at Thr439. PMID 26728557
- CDK9 down-regulates the activity of H1-4 by phosphorylation at Ser187. PMID 28539972
- CDK9 down-regulates the activity of MYC by phosphorylation at Ser62. PMID 31311847
- CDK9 down-regulates RCHY1 by phosphorylation at Ser211, Thr217. PMID 23603988
- CDK9 down-regulates SMAD1 by phosphorylation at Ser187, Ser195, Ser214. PMID 19914161, PMID 19914168
- CDK9 destabilizes SMAD1 by phosphorylation at Ser206. PMID 19914161
- CDK9 down-regulates SMAD3 by phosphorylation at Ser213. PMID 19914161, PMID 19914168
- CDK9 down-regulates the activity of SMAD3 by phosphorylation at Ser208, Thr179. PMID 19914161
- CDK9 acts, with unknown effect, on TP53 by phosphorylation at Ser33. PMID 16552184
- CDK9 increases the expression of HES1 by transcriptional regulation (indirect). PMID 15546612